Curated chemical-gene interactions, Comparative Toxicogenomics Database
Organism: Rattus norvegicus

The compound results in increased expression of mRNA:
- Nppa, Nppb (PMID 27836799)

Interactions in context:
- the compound inhibits the reaction [ADIPOQ protein results in increased expression of HMOX1 mRNA] (PMID 20052772)

Effects on cell and tissue processes:
- the compound results in increased cellular metabolic process, in PC12 Cells (PMID 35632987)
- 3-methyladenine inhibits the reaction [the compound results in increased multidimensional cell growth], in Myoblasts, Cardiac, Cell Line (PMID 27836799)
- the compound results in increased multidimensional cell growth, in Myoblasts, Cardiac, Cell Line (PMID 27836799)
- U 0126 inhibits the reaction [the compound results in increased multidimensional cell growth], in Myoblasts, Cardiac, Cell Line (PMID 27836799)
- 3-methyladenine inhibits the reaction [the compound results in increased positive regulation of apoptotic process], in Myoblasts, Cardiac, Cell Line (PMID 27836799)
- the compound results in increased positive regulation of apoptotic process, in Myoblasts, Cardiac, Cell Line (PMID 27836799)
- U 0126 inhibits the reaction [the compound results in increased positive regulation of apoptotic process], in Myoblasts, Cardiac, Cell Line (PMID 27836799)
- the compound results in increased positive regulation of autophagy, in Myoblasts, Cardiac, Cell Line (PMID 27836799)
- U 0126 inhibits the reaction [the compound results in increased positive regulation of autophagy], in Myoblasts, Cardiac, Cell Line (PMID 27836799)
- the compound results in increased positive regulation of ERK1 and ERK2 cascade, in Myoblasts, Cardiac, Cell Line (PMID 27836799)
- the compound results in increased positive regulation of JNK cascade, in Myoblasts, Cardiac, Cell Line (PMID 27836799)
- the compound results in increased positive regulation of p38MAPK cascade, in Myoblasts, Cardiac, Cell Line (PMID 27836799)

Compound: cucurbitacin I (MeSH C038106)
